Nucleoside diphosphate kinase B (gene NME2, UniProt Q3T0Q4, BMDBP00507)

Organism: Bos taurus
Type: enzyme
EC: 2.7.4.6, 2.7.13.3
General function: Nucleotide transport and metabolism
Specific function: Major role in the synthesis of nucleoside triphosphates other than ATP. The ATP gamma phosphate is transferred to the NDP beta phosphate via a ping-pong mechanism, using a phosphorylated active-site intermediate (By similarity). Negatively regulates Rho activity by interacting with AKAP13/LBC. Acts as a transcriptional activator of the MYC gene; binds DNA non-specifically. Binds to both single-stranded guanine- and cytosine-rich strands within the nuclease hypersensitive element (NHE) III(1) region of the MYC gene promoter. Does not bind to duplex NHE III(1). Has G-quadruplex (G4) DNA-binding activity, which is independent of its nucleotide-binding and kinase activity. Binds both folded and unfolded G4 with similar low nanomolar affinities. Stabilizes folded G4s regardless of whether they are prefolded or not (By similarity). Exhibits histidine protein kinase activity (PubMed:12486123).

Reactions
Adenosine triphosphate + Uridine 5'-diphosphate => ADP + Uridine triphosphate

Associated metabolites
Pyrophosphate; Magnesium; ADP; PPPi

Pathways
Lactose Synthesis (SMP0087229)